PLEKHG1: pathway-derived functional interactions
Reactome functional interaction network. Organism: Homo sapiens.

PLEKHG1 acts on [catalysis] CDC42.